# Valeric acid
Organism: Homo sapiens

Receptors in cell-cell communication lists:
1. FFAR2 (Free fatty acid receptor 2): listed by MetaLinksDB; metabolite activation; metabolite binding; score 919
2. FFAR3 (Free fatty acid receptor 3): listed by MetaLinksDB; metabolite activation; metabolite binding; score 918